Gene cluster studied by experiment.
Organism: Acinetobacter baumannii
Genome: KC526897.2, 1-21226
Loci: QDM55371.1-AHB32294.2
Evidence: sugar utilization assay, NMR, sequence homology analysis
PMID: 32093600

Genes in order:

wzc, 1-2187 (-): transporter, TC 8.A.3.3.2
wzb, 2207-2635 (-)
wza, 2640-3758 (-): transporter, TC 1.B.18.3.1
gna, 4095-5369 (+)
wzx, 5371-6633 (+)
gtr67, 6635-7546 (+): CAZyme, GT2 + GT2_Glycos_transf_2
gtr68, 7543-8652 (+): CAZyme, GT4
wzy, 8649-9746 (+)
gtr69, 9743-10513 (+): CAZyme, GT0 + GT2_Glycos_transf_2
gtr70, 10510-11283 (+): CAZyme, GT2 + GT2_Glycos_transf_2
ugd3, 11302-12474 (+)
atr9, 12502-12879 (-)
orf, 13155-14018 (+)
itrA2, 14196-14858 (+): transporter, TC 9.B.18.1.2
galU, 14883-15758 (+)
ugd, 15874-17136 (+)
gpi, 17133-18803 (+)
gne1, 18796-19812 (+)
pgm, 19856-21226 (-)

Together, these records describe capsule polysaccharide biosynthesis locus of Acinetobacter baumannii (PUL0025).